MNXR148207: 12beta-hydroxysteroid:NADP+ 12-oxidoreductase

Reaction: H(+) (MNXM1) + 3alpha,7alpha-dihydroxy-12-oxo-5beta-cholanate (MNXM732607) + NADPH (MNXM738702) = NADP(+) (MNXM5) + 3alpha,7alpha,12beta-trihydroxy-5beta-cholanate (MNXM736055)
Mass and charge balanced.
EC numbers: 1.1.1.238 (12beta-hydroxysteroid dehydrogenase)

The same reaction in each source database:
- MetaCyc 12-BETA-HYDROXYSTEROID-DEHYDROGENASE-RXN: 12-epicholate + NADP+ <=> 12-dehydrocholate + NADPH + H+
- Rhea 21424: 3alpha,7alpha,12beta-trihydroxy-5beta-cholanate + NADP(+) = 3alpha,7alpha-dihydroxy-12-oxo-5beta-cholanate + NADPH + H(+)
- ModelSEED rxn02498 (12beta-hydroxysteroid:NADP+ 12-oxidoreductase; 12beta-hydroxy steroid (nicotinamide adenine dinucleotide phosphate) dehydrogenase; 12beta-hydroxysteroid dehydrogenase; R03495): NADP + 3alpha,7alpha,12beta-Trihydroxy-5beta-cholanate = NADPH + H+ + 3alpha,7alpha-Dihydroxy-12-oxo-5beta-cholanate
